5-Formimino-tetrahydro-folic acid = 5,10-Methenyl-tetrahydro-folic acid + NH3 ( Folate metabolism )

Organism: Homo sapiens
Source: INOH (Pathway Commons 12) MI0024525

Steps:

Step 1. Lyase process
Inputs: 5-Formimino-tetrahydro-folic acid
Outputs: 5,10-Methenyl-tetrahydro-folic acid + NH3
Reversible.
Compartment: cell
Catalyst: FTCD
Where:
  5-Formimino-tetrahydro-folic acid = 5-formimidoyltetrahydrofolic acid
  5,10-Methenyl-tetrahydro-folic acid = (6R)-5,10-methenyltetrahydrofolic acid
Follows, from another pathway: 5,10-Methenyl-tetrahydro-folic acid + H2O = 10-Formyl-tetrahydro-folic acid ( Folate metabolism ); NAD+ + 5,10-Methylene-tetrahydro-folic acid = NADH + 5,10-Methenyl-tetrahydro-folic acid ( Folate metabolism ); 5-Formimino-tetrahydro-folic acid + L-Glutamic acid = L-Tetrahydro-folic acid + N-Formimino-L-glutamic acid ( Folate metabolism )

Genes (1): FTCD